Reaction: UDP (MNXM1102128) + N-ACETYL-ETCETERA-LIPOPOLYSACCHARIDE (MNXM19628) = UDP-N-acetyl-alpha-D-glucosamine (MNXM1104529) + Lipopolysaccharides (MNXM738754)
Not balanced or not checked.
Compounds:
- UDP (MNXM1102128; chebi:58223), C9H11N2O12P2, charge -3, SMILES O=C1C=CN([C@@H]2O[C@H](COP(=O)([O-])OP(=O)([O-])[O-])[C@@H](O)[C@H]2O)C(=O)N1
- N-ACETYL-ETCETERA-LIPOPOLYSACCHARIDE (MNXM19628; seedM:cpd27565), C8H14NO6*, charge 0, SMILES [*]O[C@H]1O[C@H](CO)[C@@H](O)[C@H](O)[C@H]1NC(C)=O
- UDP-N-acetyl-alpha-D-glucosamine (MNXM1104529; chebi:57705), C17H25N3O17P2, charge -2, SMILES CC(=O)N[C@H]1[C@@H](OP(=O)([O-])OP(=O)([O-])OC[C@H]2O[C@@H](N3C=CC(=O)NC3=O)[C@H](O)[C@@H]2O)O[C@H](CO)[C@@H](O)[C@@H]1O
- Lipopolysaccharides (MNXM738754; seedM:cpd27415), C162H281N2O89P4*, charge -10, SMILES [*]O[C@H]1[C@H](O)[C@@H](O)[C@@H](O[C@H]2[C@@H](O[C@@H]3[C@@H](O)[C@@H](O[C@@H]4[C@H](O)[C@H](O[C@@H]5[C@H](O)[C@@H](O[C@H]6[C@@H]([C@H](O)CO)O[C@@](OC[C@H]7O[C@@H](OC[C@H]8O[C@H](OP(=O)([O-])[O-])[C@H](NC(=O)C[C@H](O)CCCCCCCCCCC)[C@@H](OC(=O)C[C@H](O)CCCCCCCCCCC)[C@@H]8O)[C@H](NC(=O)C[C@@H](CCCCCCCCCCC)OC(=O)CCCCCCCCCCC)[C@@H](OC(=O)C[C@@H](CCCCCCCCCCC)OC(=O)CCCCCCCCCCCCC)[C@@H]7OP(=O)([O-])[O-])(C(=O)[O-])C[C@H]6O[C@]6(C(=O)[O-])C[C@@H](O)[C@@H](O)[C@@H]([C@H](O)CO)O6)O[C@H]([C@@H](O)CO)[C@H]5OP(=O)([O-])[O-])O[C@H]([C@H](O)CO[C@H]5O[C@H]([C@@H](O)CO)[C@@H](O)[C@H](O)[C@@H]5O)[C@H]4OP(=O)([O-])[O-])O[C@H](CO[C@H]4O[C@H](CO)[C@H](O)[C@H](O)[C@H]4O)[C@H]3O)O[C@H](CO)[C@@H](O)[C@@H]2O)O[C@@H]1CO[C@H]1OC([C@@H](O)CO)[C@@H](O)[C@H](O)[C@@H]1O

The same reaction in each source database:
- ModelSEED: UDP-N-acetylglucosamine + Lipopolysaccharides = UDP + N-ACETYL-ETCETERA-LIPOPOLYSACCHARIDE

Names: uridine diphosphoacetylglucosamine-lipopolysaccharide acetylglucosaminyltransferase; 2.4.1.56-RXN.c; UDP-N-acetyl-D-glucosamine:lipopolysaccharide N-acetyl-D-glucosaminyltransferase; UDP-N-acetylglucosamine-lipopolysaccharide N-acetylglucosaminyltransferase; lipopolysaccharide N-acetylglucosaminyltransferase; 2.4.1.56-RXN.p
EC numbers: 2.4.1.56 (lipopolysaccharide N-acetylglucosaminyltransferase)
Source identifiers: ModelSEED rxn17606, ModelSEED rxn17607
MetaNetX MNXR174143
